3-hydroxydodecanoate + NADPH + O2 + H(+) = 3,12-dihydroxydodecanoate + NADP(+) + H2O
Rhea reaction RHEA:39739

Left side:
- 3-hydroxydodecanoate [3-hydroxylaurate]: CHEBI:76616; formula C12H23O3, charge -1; SMILES CCCCCCCCCC(O)CC(=O)[O-]
- NADPH [NADPH(4−)]: CHEBI:57783; formula C21H26N7O17P3, charge -4; SMILES NC(=O)C1=CN([C@@H]2O[C@H](COP(=O)([O-])OP(=O)([O-])OC[C@H]3O[C@@H](n4cnc5c(N)ncnc54)[C@H](OP(=O)([O-])[O-])[C@@H]3O)[C@@H](O)[C@H]2O)C=CC1
- O2 [dioxygen]: CHEBI:15379; formula O2, charge 0; SMILES O=O
- H(+) [hydron]: CHEBI:15378; formula H, charge 1; SMILES [H+]
Right side:
- 3,12-dihydroxydodecanoate [3,12-dihydroxylaurate]: CHEBI:76618; formula C12H23O4, charge -1; SMILES O=C([O-])CC(O)CCCCCCCCCO
- NADP(+) [NADP(3−)]: CHEBI:58349; formula C21H25N7O17P3, charge -3; SMILES NC(=O)c1ccc[n+]([C@@H]2O[C@H](COP(=O)([O-])OP(=O)([O-])OC[C@H]3O[C@@H](n4cnc5c(N)ncnc54)[C@H](OP(=O)([O-])[O-])[C@@H]3O)[C@@H](O)[C@H]2O)c1
- H2O [water]: CHEBI:15377; formula H2O, charge 0; SMILES O
Reaction SMILES (left to right): CCCCCCCCCC(O)CC(=O)[O-].NC(=O)C1=CN([C@@H]2O[C@H](COP(=O)([O-])OP(=O)([O-])OC[C@H]3O[C@@H](N4C=NC5=C4N=CN=C5N)[C@H](OP(=O)([O-])[O-])[C@@H]3O)[C@@H](O)[C@H]2O)C=CC1.O=O.[H+]>>O=C([O-])CC(O)CCCCCCCCCO.NC(=O)C1=CC=C[N+]([C@@H]2O[C@H](COP(=O)([O-])OP(=O)([O-])OC[C@H]3O[C@@H](N4C=NC5=C4N=CN=C5N)[C@H](OP(=O)([O-])[O-])[C@@H]3O)[C@@H](O)[C@H]2O)=C1.[H]O[H]
Status: approved, chemically balanced.

Literature: PMID:18065749
